Pathway figure: Two-step mechanism for SSB end resection in SSB repair and signaling.Step 1: An SSB is recognized by APE1, which then initiates SSB end resection in the 3′–5′ direction to generate a small gap (this work)
Paper: APE1 senses DNA single-strand breaks for repair and signaling. Yunfeng Lin, et al. Nucleic Acids Res. 2020 Feb 28;48(4):1925-1940. PMC7038996, Figure 7
Candidate Homo sapiens genes, from OCR of the figure and alias matching: SSB, PCNA, ATR, NIN

Caption: A two-step mechanism for SSB end resection in SSB repair and signaling.Step 1: An SSB is recognized by APE1, which then initiates SSB end resection in the 3′–5′ direction to generate a small gap (this work). Step 2: APE2 is recruited to the small gap likely via PCNA, and its exonuclease activity is activated and enhanced via several distinct regulatory mechanisms (). After this two-step SSB end resection, the ATR–Chk1 DDR pathway is activated and the SSB is eventually repaired. See the text for more details.
